M_2Methyl_but_2_enoyl_CoA (cpd16262) in ModelSEED biochemistry

formula C26H39N7O17P3S, charge -3, mass 846.0

BiGG 2mb2coa

Formed in:
- FAD + H+ + 2-Methylbutyryl-CoA <=> FADH2 + M_2Methyl_but_2_enoyl_CoA (rxn11384)
Consumed in:
- H2O + M_2Methyl_but_2_enoyl_CoA <=> H+ + 2-methyl-3-hydroxy-butyryl-CoA (rxn11385)